Reaction: D Asparagine (MNXM1092583) = L-asparagine (MNXM1107821)
Not balanced or not checked.
Compounds:
- D Asparagine (MNXM1092583; biggM:asn__D)
- L-asparagine (MNXM1107821; chebi:58048), C4H8N2O3, charge 0, SMILES NC(=O)C[C@H]([NH3+])C(=O)[O-]

The same reaction in each source database:
- BiGG: D Asparagine = L-Asparagine

Names: Asparagine racemase

Source identifiers: BiGG DLASNR
MetaNetX MNXR155836
